A KEGG module

## Required orthologs, block by block
(1) two-component system, chemotaxis family, sensor kinase CheA (cheA, K03407) Genes: E. coli cheA.
(2) two-component system, chemotaxis family, chemotaxis protein CheY (cheY, K03413) Genes: E. coli cheY.
(3) two-component system, chemotaxis family, protein-glutamate methylesterase/glutaminase (cheB, K03412) Genes: E. coli cheB.
(4) two-component system, chemotaxis family, CheB/CheR fusion protein (cheBR, K13924)
(5) two-component system, chemotaxis family, chemotaxis protein CheV (cheV, K03415)

## Logical definition
K03407 K03413 K03412 K13924 K03415

Name of this module: CheA-CheYBV (chemotaxis) two-component regulatory system
KEGG module M00506
Type: Functional set Pathway ko02020 ko02030 Brite ko02022 ko02030 ko02035 Comment Signal: Attractant/repellent Reference module
This entry has been withdrawn from the current release.
